gamma-Carotene <=> 1',2'-Dihydro-gamma-carotene
KEGG reaction R07540

[Equation]
gamma-Carotene <=> 1',2'-Dihydro-gamma-carotene

[Compounds]
  gamma-Carotene (C05435, C40H56)
  1',2'-Dihydro-gamma-carotene (C15907, C40H58)

[Substrate-product pairs]
  gamma-Carotene / 1',2'-Dihydro-gamma-carotene (RC00522)

[Comment]
  incomplete reaction (unidentified donor)
